# C1b-C2b:*-*:C2c+C5a-C2c+C2c; C2a-C2b:*-C4a:C2c-C2c
KEGG reaction class RC01164 (atom-type changes at the reaction centre, the different atoms and the matched atoms)

[Substrate-product pairs]
4-Carboxy-2-hydroxymuconate semialdehyde / 4-Methylene-2-oxoglutarate

[Reactions]
4-Carboxy-2-hydroxymuconate semialdehyde + H2O <=> 4-Methylene-2-oxoglutarate + Formate (R04488)

[Pathways]
Benzoate degradation (rn00362)
Microbial metabolism in diverse environments (rn01120)
